A KEGG ortholog group

Functional classification
  KEGG Orthology (KO) > Brite Hierarchies > Protein families: signaling and cellular processes > Transporters
  Transporters > Solute carrier family (SLC) > SLC46: Folate transporter

This ortholog is MFS transporter, PCFT/HCP family, solute carrier family 46, member 3.
KEGG ortholog K20840
Symbol: SLC46A3

Genes in model organisms
  Homo sapiens (human): SLC46A3
  Mus musculus (house mouse): Slc46a3
  Drosophila melanogaster (fruit fly): CG15890, CG31321, CG42514
  Caenorhabditis elegans (nematode): slc-46A
  Rattus norvegicus (rat): Slc46a3
  Danio rerio (zebrafish): slc46a3, si:dkey-5g14.1

Cross-references
  TC: 2.A.1.50.3

References
  Hamblett KJ et al. SLC46A3 Is Required to Transport Catabolites of Noncleavable Antibody Maytansine Conjugates from the Lysosome to the Cytoplasm. Cancer Res 75:5329-40 (2015) doi:10.1158/0008-5472.CAN-15-1610
